Pathway figure: Wnt signaling pathway including microRNA regulation
Paper: MicroRNAs and Bone Regeneration. Tomoyuki Nakasa, et al. Curr Genomics. 2015 Dec;16(6):441-452. PMC4765532, F3
Text mining of the figure suggests these Homo sapiens genes: COL3A1, COL1A1, SFRP2, SOST, LRP4, LRP6, LRP5, KREMEN2, APC, CTNNB1
Text mining of the figure suggests these Mus musculus genes: Col3a1, Col1a1, Sfrp2, Mir218, Sost, Lrp4, Lrp6, Lrp5, Kremen2, Apc, Ctnnb1
